Curated lipid reactions of one Euglena gracilis enzyme (SwissLipids):

1. 2 [Fe(II)-cytochrome b5] + an (11Z)-eicosenoyl-containing glycerolipid + 2 H+ + O2 => 2 [Fe(III)-cytochrome b5] + a (8Z,11Z)-eicosadienoyl-containing glycerolipid + 2 H2O (RHEA:67661)
2. 2 [Fe(II)-cytochrome b5] + an (11Z,14Z)-icosadienoyl-containing glycerolipid + 2 H+ + O2 => 2 [Fe(III)-cytochrome b5] + an (8Z,11Z,14Z)-icosatrienoyl-containing glycerolipid + 2 H2O (RHEA:46793)
3. 2 [Fe(II)-cytochrome b5] + an (11Z,14Z,17Z)-icosatrienoyl-containing glycerolipid + 2 H(+) + O2 => 2 [Fe(III)-cytochrome b5] + an (8Z,11Z,14Z,17Z)-eicosatetraenoyl-containing glycerolipid + 2 H2O (RHEA:46797)

Name of this entry: efd1 (Delta(8)-fatty-acid desaturase, Q9SWQ9), Euglena gracilis.